MIBiG BGC0000889: bagremycin A, bagremycin B

Organism: Streptomyces sp. WK-5344 (NCBI taxon 1134541)
Biosynthetic class: other
Locus: AB689797.1
Annotation: completeness unknown, quality questionable.

Compounds
- bagremycin A: C15H13NO3, 255.0895 Da; SMILES C=CC1=CC=C(C=C1)OC(=O)C2=CC(=C(C=C2)O)N; bioactivity: antibacterial, antifungal, cytotoxic; database ids pubchem:10422480, npatlas:NPA019088
- bagremycin B: C17H15NO4, 297.1001 Da; SMILES CC(=O)NC1=C(C=CC(=C1)C(=O)OC2=CC=C(C=C2)C=C)O; bioactivity: antibacterial, antifungal, cytotoxic; database ids pubchem:10447329, npatlas:NPA03294

Genes, in cluster order
- BAM73624.1 (361 aa, - strand): putative prephenate dehydrogenase
- fevL (BAM73625.1; 497 aa, - strand): decarboxylase
- fevK (BAM73626.1; 215 aa, - strand): decarboxylase. predicted role: biosynthetic, additional; domains Flavoprotein
- fevM (BAM73627.1; 151 aa, + strand): putative transcriptional regulator, MarR family. predicted role: regulatory
- fevA1 (BAM73628.1; 454 aa, + strand): putative FAD-dependent oxygenase. predicted role: biosynthetic, additional
- fevB (BAM73629.1; 476 aa, + strand): putative bagremycin transporter. predicted role: transport
- fevR (BAM73630.1; 332 aa, - strand): putative SARP-family transcriptional activator. predicted role: regulatory
- fevF (BAM73631.1; 307 aa, - strand): o-aminophenol oxidase
- fevE (BAM73632.1; 118 aa, - strand): copper chaperon. predicted role: biosynthetic; domains melC
- fevA2 (BAM73633.1; 458 aa, - strand): putative FAD-dependent oxygenase. predicted role: biosynthetic, additional
- fevY (BAM73634.1; 340 aa, - strand): putative phospho-2-dehydro-3-deoxyheptonate aldolase
- fevW (BAM73635.1; 442 aa, - strand): bagremycin synthetase. predicted role: biosynthetic, additional; domain order AMP-binding
- fevV (BAM73636.1; 565 aa, - strand): tyrosine ammonia-lyase
- fevI (BAM73637.1; 257 aa, + strand): DhnA-type aldolase
- fevH (BAM73638.1; 368 aa, + strand): 3,4-AHBA synthase
- fevO (BAM73639.1; 120 aa, + strand): hypothetical protein
- fevT (BAM73640.1; 371 aa, + strand): putative LuxR-family transcriptional regulator
- BAM73641.1 (234 aa, + strand): hypothetical protein

References: PMID 30526412